Curated chemical-gene interactions, Comparative Toxicogenomics Database
Organism: organism not stated

The compound results in decreased activity of protein:
- PADI1, PADI4 (PMID 21882827)

Compound: N-alpha-(2-carboxyl)benzoyl-N5-(2-fluoro-1-iminoethyl)ornithine amide (MeSH C568519)
